Possible Homo sapiens genes, matched automatically to the figure's text: MAPK3, ID1, RAF1, ARAF, MAP2K1, MAPK1, KRAS, NRAS, MAP2K2, BRAF, HRAS

Caption: The upregulation of CCN2 are closely related to oxaliplatin treatment in HCC, and CCN2 interacting with many cell membrane receptors such as LRP6, Met, integrins, etc., significantly enhanced oxaliplatin resistance by activating the MAPK/Id-1 signaling pathway. Id-1 upregulate CCN2 in a positive feedback manner, and sorafenib or U0126 could significantly inhibit Id-1 expression by blocking the CCN2–MAPK–Id-1 loop
Paper: CCN2–MAPK–Id-1 loop feedback amplification is involved in maintaining stemness in oxaliplatin-resistant hepatocellular carcinoma. Xia Liao, et al. Hepatol Int. 2019 Jul;13(4):440-453. PMC6661033, F7
Pathway figure: CCN2–MAPK–Id-1 loop feedback amplification is involved in maintaining stemness in oxaliplatin-resistant hepatocellular carcinoma.
